Atg7 (MGI:MGI:1921494)
Organism: Mus musculus
Type: Gene Ontology causal activity model

Annotated activities:
- Atg7 has Atg12 activating enzyme activity; input Atg12 [direct assay: PMID 11890701]
- Atg7 has Atg8 activating enzyme activity; input Gabarapl2 [direct assay: PMID 11890701]
- Atg7 has Atg8 activating enzyme activity; input Map1lc3b [direct assay: PMID 11890701]
- Atg7 has Atg8 activating enzyme activity; input Gabarapl1 [direct assay: PMID 11890701]
- Atg7 acts causally upstream of or within negative regulation of apoptotic process [mutant phenotype: PMID 16625205, PMID 17450150]
- Atg7 acts causally upstream of or within cerebellar Purkinje cell layer development [mutant phenotype: PMID 20577052]
- Atg7 acts causally upstream of or within response to starvation [mutant phenotype: PMID 15866887]
- Atg7 acts causally upstream of or within cellular response to reactive oxygen species (occurs in non-terminally differentiated osteoblast) [mutant phenotype: PMID 23981124]
- Atg7 acts causally upstream of or within autophagy (occurs in liver) [mutant phenotype: PMID 15866887]
- Atg7 acts causally upstream of or within nervous system process [mutant phenotype: PMID 16625205]
- Atg7 acts causally upstream of or within liver development (results in development of liver) [mutant phenotype: PMID 15866887]
- Atg7 acts causally upstream of or within cerebral cortex development (results in development of cerebral cortex) [mutant phenotype: PMID 16625205]
- Atg7 acts causally upstream of or within negative regulation of apoptotic process (occurs in type B pancreatic cell) [mutant phenotype: PMID 24105478]
- Atg7 acts causally upstream of or within macroautophagy (input Gjb1) [mutant phenotype: PMID 22496425]
- Atg7 acts causally upstream of or within negative stranded viral RNA replication [mutant phenotype: PMID 24550300]
- Atg7 acts causally upstream of or within cardiac muscle cell development (occurs in heart; results in development of cardiac muscle cell) [mutant phenotype: PMID 17450150]
- Atg7 acts causally upstream of, positive effect (+) chromatin organization [mutant phenotype: PMID 23863932]
- Atg7 acts causally upstream of or within adult walking behavior [mutant phenotype: PMID 16625205]
- Atg7 acts causally upstream of or within pyramidal neuron development (occurs in hippocampus; results in development of pyramidal neuron) [mutant phenotype: PMID 16625205]
- Atg7 acts causally upstream of or within protein lipidation [sequence orthology: PMID 12890687]
- Atg7 acts causally upstream of or within pyramidal neuron development (occurs in cerebral cortex; results in development of pyramidal neuron) [mutant phenotype: PMID 16625205]
- Atg7 acts causally upstream of or within autophagy [sequence orthology: PMID 25327288]
- Atg7 acts causally upstream of or within macroautophagy [mutant phenotype: PMID 23704209]
- Atg7 acts causally upstream of or within autophagy (occurs in liver; occurs in hepatocyte) [mutant phenotype: PMID 15866887]
- Atg7 acts causally upstream of or within autophagosome assembly [mutant phenotype: PMID 23704209]
- Atg7 acts causally upstream of or within negative regulation of phagocytosis (occurs in macrophage) [mutant phenotype: PMID 24035364]
- Atg7 acts causally upstream of or within neuron projection development (occurs in cerebellum; occurs in Purkinje cell) [mutant phenotype: PMID 17726112]
- Atg7 acts causally upstream of or within mitochondrion organization (occurs in T cell) [mutant phenotype: PMID 21402742]
- Atg7 acts causally upstream of or within autophagy (occurs in cardiac muscle cell; occurs in heart) [mutant phenotype: PMID 17450150]
- Atg7 acts causally upstream of or within positive regulation of insulin secretion involved in cellular response to glucose stimulus (occurs in type B pancreatic cell) [mutant phenotype: PMID 24105478]
- Atg7 acts causally upstream of or within cellular response to starvation [mutant phenotype: PMID 22496425]
- Atg7 acts causally upstream of or within central nervous system neuron axonogenesis [mutant phenotype: PMID 20577052]
- Atg7 acts causally upstream of or within intracellular sphingolipid homeostasis (occurs in liver) [mutant phenotype: PMID 25332431]
- Atg7 acts causally upstream of or within post-embryonic development [mutant phenotype: PMID 16625205]
- Atg7 acts causally upstream of or within intracellular amino acid homeostasis [mutant phenotype: PMID 15866887]
- Atg7 acts causally upstream of or within positive regulation of protein modification process [direct assay: PMID 12482611]
- Atg7 acts causally upstream of or within regulation of protein ubiquitination [mutant phenotype: PMID 16625205]
- Atg7 acts causally upstream of or within negative regulation of sphingolipid biosynthetic process (occurs in liver) [mutant phenotype: PMID 25332431]
- Atg7 acts causally upstream of or within organelle organization (occurs in liver; occurs in hepatocyte) [mutant phenotype: PMID 15866887]
- Atg7 acts causally upstream of or within positive regulation of mucus secretion [mutant phenotype: PMID 24185898]
- Atg7 acts causally upstream of or within cerebellar Purkinje cell layer development (results in development of cerebellar cortex) [mutant phenotype: PMID 16625205]
- Atg7 acts causally upstream of or within autophagy of mitochondrion (occurs in non-terminally differentiated osteoblast) [mutant phenotype: PMID 23981124]
- Atg7 acts causally upstream of or within positive regulation of proteasomal ubiquitin-dependent protein catabolic process [mutant phenotype: PMID 23152632]
- Atg7 acts causally upstream of or within negative regulation of sphingolipid biosynthetic process [mutant phenotype: PMID 25332431]
- Atg7 acts causally upstream of or within macroautophagy (occurs in macrophage) [mutant phenotype: PMID 24035364]
- Atg7 acts causally upstream of or within membrane organization (occurs in Purkinje cell; occurs in cerebellum) [mutant phenotype: PMID 17726112]
- Atg7 acts causally upstream of or within protein catabolic process (occurs in liver) [mutant phenotype: PMID 15866887]
- Atg7 acts causally upstream of or within protein modification by small protein conjugation (occurs in liver) [mutant phenotype: PMID 15866887]
- Atg7 acts causally upstream of or within macroautophagy (input Gjb2) [mutant phenotype: PMID 22496425]
- Atg7 acts causally upstream of or within autophagy (occurs in Purkinje cell; occurs in cerebellum) [mutant phenotype: PMID 17726112]
- Atg7 acts causally upstream of or within macroautophagy (input Gja1) [mutant phenotype: PMID 22496425]
- Atg7 acts causally upstream of or within autophagy (occurs in heart) [mutant phenotype: PMID 15866887]
- Atg7 has protein binding; input Psma3 [physical interaction: PMID 11890701]
- Atg7 has protein binding; input Map1lc3b [physical interaction: PMID 11890701]
- Atg7 has protein binding; input Gabarap [physical interaction: PMID 11890701]
- Atg7 has protein binding; input Atg10 [physical interaction: PMID 12482611]
- Atg7 has protein binding; input Atg12 [physical interaction: PMID 11890701]
Other statements:
- Atg7 (located in perinuclear region of cytoplasm) [direct assay: PMID 14627652]